Relations of Homo sapiens SNORD12C in Comparative Toxicogenomics Database, through Pathway Commons

SNORD12C is affected by (-)-epigallocatechin 3-gallate [PMID 22079256]; Lactic Acid [PMID 30851411]; bisphenol A [PMID 29275510]; potassium chromate [PMID 22079256].